Pathway: L-proline biosynthesis
Organism: Escherichia coli O157:H7

Class: Amino-acid biosynthesis

Sub-pathway: L-glutamate 5-semialdehyde from L-glutamate
Step 1 of 2: Glutamate 5-kinase, gene proB (Z0303), UniProt P0A7B7, EC 2.7.2.11
  L-glutamate + ATP = L-glutamyl 5-phosphate + ADP [RHEA:14877]
  Location: Cytoplasm
  Function: Catalyzes the transfer of a phosphate group to glutamate to form L-glutamate 5-phosphate.
  Evidence for the pathway: by sequence model
Step 2 of 2: Gamma-glutamyl phosphate reductase, gene proA (Z0304), UniProt Q8X7N4, EC 1.2.1.41
  L-glutamate 5-semialdehyde + phosphate + NADP(+) = L-glutamyl 5-phosphate + NADPH + H(+) [RHEA:19541]
  Location: Cytoplasm
  Function: Catalyzes the NADPH-dependent reduction of L-glutamate 5-phosphate into L-glutamate 5-semialdehyde and phosphate. The product spontaneously undergoes cyclization to form 1-pyrroline-5-carboxylate.
  Evidence for the pathway: by sequence model
